Pathway figure: Proposed mechanism in this study
Paper: House dust mites stimulate thymic stromal lymphopoietin production in human bronchial epithelial cells and promote airway remodeling through activation of PAR2 and ERK signaling pathway. Yi-An Hsieh, et al. Sci Rep. 2024;14(NA). PMC11577110, F8
Possible Homo sapiens genes, matched automatically to the figure's text: TSLP, F2RL1, NR1I2, SLC52A1, CRK, MAPK14, MAPK1, AIMP2, GRAP2, AHSA1, POLDIP2, MAPK11, MAPK12, MAPK13, EPHB2, MAPK3, MAPK8, MAPK9, MAPK10, HLF, EPAS1, COL6A1, COL6A2, COL6A3, COL6A5, COL6A6, COL7A1, COL8A1, COL8A2, COL9A1, COL9A2, COL9A3, COL10A1, COL11A1, COL11A2, COL12A1, COL13A1, COL14A1, COL15A1, COL16A1, COL17A1, COL18A1, COL19A1, COL20A1, COL21A1, COL22A1, COL23A1, COL24A1, COL25A1, COL26A1, COL27A1, COL28A1, COL1A1, COL1A2, COL4A1, COL4A2, COL4A3, COL4A4, COL4A5, COL4A6, COL5A1, COL5A2, COL5A3, APP, SUCLA2

Caption: A proposed mechanism in this study. HDM stimulates PAR2 activation on HBECs, followed by a downstream signaling pathway through ERK phosphorylation and TSLP production, which can be suppressed by preincubation of PAR2 antagonist or ERK inhibitor. HBECs-generated TSLP in a conditioned medium contributes to fibroblast proliferation and collagen production in human fibroblasts. Based on the findings, this concept can be proved that fibroblast proliferation and collagen production in HLFs can be enhanced by recombined TSLP or suppressed by anti-TSLP neutralization antibodies. HBECs, human bronchial epithelial cells. HLFs, human lung fibroblasts
